# melibiose degradation locus of Bacillus subtilis (PUL0082)

Experimentally studied polysaccharide utilization locus (dbCAN-PUL).
Substrate: melibiose
Direction: degradation
Organism: Bacillus subtilis
Genome: SIWZ01000001.1, 3978451-3984965
Loci: ytaP-msmR-memE-amyD-amyC-melA
Evidence: electrophoretic mobility shift assay, enzyme activity assay
PMID: 31138628
CAZyme families: CE19,GH4
Paper: The melREDCA Operon Encodes a Utilization System for the Raffinose Family of Oligosaccharides in Bacillus subtilis. 31138628, J Bacteriol. 2019 Jul 10;201(15):e00109-19. doi: 10.1128/JB.00109-19. Print 2019 Aug 1.

Bacillus subtilis is a heterotrophic soil bacterium that hydrolyzes different polysaccharides mainly found in the decomposed plants. These carbohydrates are mainly cellulose, hemicellulose, and the raffinose family of oligosaccharides (RFOs). RFOs are soluble alpha-galactosides, such as raffinose, stachyose, and verbascose, that rank second only after sucrose in abundance. Genome sequencing and transcriptome analysis of B. subtilis indicated the presence of a putative alpha-galactosidase-encoding gene (melA) located in the msmRE-amyDC-melA operon. Characterization of the MelA protein showed that it is a strictly Mn(2+)- and NAD(+)-dependent alpha-galactosidase able to hydrolyze melibiose, raffinose, and stachyose. Transcription of the msmER-amyDC-melA operon is under control of a sigma(A)-type promoter located upstream of msmR (P (msmR) ), which is negatively regulated by MsmR. The activity of P (msmR) was induced in the presence of melibiose and raffinose. MsmR is a transcriptional repressor that binds to two binding sites at P (msmR) located upstream of the -35 box and downstream of the transcriptional start site. MsmEX-AmyCD forms an ATP-binding cassette (ABC) transporter that probably transports melibiose into the cell. Since msmRE-amyDC-melA is a melibiose utilization system, we renamed the operon melREDCAIMPORTANCEBacillus subtilis utilizes different polysaccharides produced by plants. These carbohydrates are primarily degraded by extracellular hydrolases, and the resulting oligo-, di-, and monosaccharides are transported into the cytosol via phosphoenolpyruvate-dependent phosphotransferase systems (PTS), major facilitator superfamily, and ATP-binding cassette (ABC) transporters. In this study, a new carbohydrate utilization system of B. subtilis responsible for the utilization of alpha-galactosides of the raffinose family of oligosaccharides (RFOs) was investigated. RFOs are synthesized from sucrose in plants and are mainly found in the storage organs of plant leaves. Our results revealed the modus operandi of a new carbohydrate utilization system in B. subtilis.

Genes in order:

ABP1_4096 (ytaP), 1-900 (-): CAZyme, CE19
ABP1_4097 (msmR), 1118-2152 (+): transcription factor, LacI,DBD-SUPERFAMILY + 0044558
ABP1_4098 (msmE), 2186-3466 (+): signal transduction protein, SBP_bac_1
ABP1_4099 (amyD), 3459-4370 (+): transporter, TC 3.A.1.1.7
ABP1_4100 (amyC), 4367-5197 (+): transporter, TC 3.A.1.1.41
ABP1_4101 (melA), 5217-6515 (+): CAZyme, GH4